MIBiG BGC0001090: bacillomycin D

Organism: Bacillus velezensis FZB42 (NCBI taxon 326423)
Biosynthetic class: NRPS, Type I; PKS
Locus: CP000560.1, positions 1867976-1912622. Evidence linking the locus to the compound: Knock-out studies
Annotation: completeness complete, quality questionable.

Compounds
bacillomycin D: C49H76N10O15, 1044.5492 Da; SMILES CCC(C)CCCCCCCCC1CC(=O)NC(CC(N)=O)C(=O)NC(CC2=CC=C(O)C=C2)C(=O)NC(CC(N)=O)C(=O)N2CCCC2C(=O)NC(CCC(O)=O)C(=O)NC(CO)C(=O)NC(C(C)O)C(=O)N1; bioactivity: Antifungal; structure evidence: Other (bioassay) [doi:10.1128/AEM.01075-17]; database ids npatlas:NPA08510, pubchem:3086563, npatlas:NPA008510

Genes, in cluster order
ynfF (RBAM_018140, ABS74177.1; 423 aa, - strand): YnfF
xynD (RBAM_018150, ABS74178.1; 512 aa, - strand): XynD. EC 3.2.1.8
bmyC (RBAM_018160, ABS74179.1; 2619 aa, - strand): bacillomycin D synthetase C. predicted role: biosynthetic; domain order AMP-binding - PCP - Epimerization - TIGR01720 - Condensation_DCL - AMP-binding - PCP - Thioesterase
bmyB (RBAM_018170, ABS74180.1; 5363 aa, - strand): bacillomycin D synthetase B. predicted role: biosynthetic; domain order AMP-binding - PCP - Epimerization - TIGR01720 - Condensation_DCL - AMP-binding - PCP - Epimerization - TIGR01720 - Condensation_DCL - AMP-binding - PCP - Condensation_LCL - AMP-binding - PCP - Condensation_LCL
bmyA (RBAM_018180, ABS74181.1; 3982 aa, - strand): bacillomycin D synthetase A . predicted role: biosynthetic; domain order CAL_domain - PCP - PKS_KS(Trans-AT-KS) - Trans-AT_docking - PP-binding - Aminotran_3 - Condensation_LCL - PCP - Condensation_LCL - AMP-binding - PCP - Condensation_LCL
bmyD (RBAM_018190, ABS74182.1; 400 aa, - strand): malonyl-CoA transacylase . predicted role: biosynthetic; domain order PKS_AT; EC 2.3.1.39
yxjF (RBAM_018200, ABS74183.1; 261 aa, - strand): YxjF. predicted role: biosynthetic, additional; domain order PKS_KR
scoB (RBAM_018210, ABS74184.1; 220 aa, - strand): ScoB. EC 2.8.3.5
scoA (RBAM_018220, ABS74185.1; 233 aa, - strand): ScoA. EC 2.8.3.5
yxjC (RBAM_018230, ABS74186.1; 478 aa, - strand): YxjC

Assembly line
Module 4 on bmyA (NRPS type1): condensation (LCL) - adenylation selecting asparagine [Structure-based inference; Sequence-based prediction]
Module 5 on bmyB (NRPS type1): adenylation selecting tyrosine [Structure-based inference; Sequence-based prediction]
Module 6 on bmyB (NRPS type1): condensation (DCL) - adenylation selecting asparagine [Structure-based inference; Sequence-based prediction] - epimerase
Module 7 on bmyB (NRPS type1): condensation (LCL) - adenylation selecting proline [Structure-based inference; Sequence-based prediction]
Module 8 on bmyB (NRPS type1): condensation (LCL) - adenylation selecting glutamic acid [Structure-based inference; Sequence-based prediction]
Module 10 on bmyC (NRPS type1): condensation (LCL) - adenylation selecting threonine [Structure-based inference; Sequence-based prediction]
Module 9 on bmyC (NRPS type1): adenylation selecting serine [Structure-based inference; Sequence-based prediction]
Module  on bmyD (PKS modular starter): acyltransferase
Module 2 on bmyA (PKS trans at): ketosynthase - ACP

References: doi:10.1128/AEM.01075-17